MTMR9
Organism: Homo sapiens
Identifier: Q96QG7
Protein name: Myotubularin-related protein 9

Regulation collected from pathway and interaction resources:
1. STAT1 (Signal transducer and activator of transcription 1-alpha/beta) induces transcription of MTMR9 [DoRothEA-A, ORegAnno, PAZAR, DoRothEA confidence A; PMID 22951020]
2. Binding partners, no direction known: EMILIN1 [HPRD, IntAct, SPIKE; PMID 16189514, 19447967, 21516116, 25416956, 29892012, 31515488]; EWSR1 [HPRD, SPIKE; PMID 16189514, 16713569]; MTMR6 [HINT, HPRD, HuRI, IntAct; PMID 12890864, 27880917, 33961781, 21516116, 25416956, 32296183]; MTMR7 [HINT, HPRD, HuRI, IntAct; PMID 12890864, 27880917, 33961781, 25416956, 29892012, 31515488, 32296183]; MTMR8 [HINT, HPRD, IntAct, SPIKE; PMID 22647598, 27880917, 33961781, 16189514, 29892012, 31515488]; MTMR9 [HINT, HPRD; PMID 12890864, 16189514]; NMI [HuRI, IntAct; PMID 25416956, 32296183]; SPG21 [HPRD, SPIKE; PMID 16189514]

Intercellular roles and location: intracellular